Reaction: NAD+ + cis-1,2-Dihydroxy-1,2-dihydro-7-hydroxymethylnaphthalene <-> NADH + H+ + 1,2-Dihydroxy-7-hydroxymethylnaphthalene (SABIO-RK)